protein transport protein SFT1
KEGG ortholog K08505
Symbol: SFT1

[Pathways]
* SNARE interactions in vesicular transport (map04130)

[Functional classification]
* KEGG Orthology (KO) > Brite Hierarchies > Protein families: genetic information processing > Membrane trafficking
* Membrane trafficking > SNARE > SNAP-25[C] (Qc) > Sft1

[Genes in model organisms]
* Saccharomyces cerevisiae (budding yeast): SFT1
* Arabidopsis thaliana (thale cress): AT1G29060, AT4G14600
* Schizosaccharomyces pombe (fission yeast): sft1
* Oryza sativa japonica (Japanese rice): 4331882, 4343711

[References]
* Boyer J et al. Sequence of a 7.8 kb segment on the left arm of yeast chromosome XI reveals four open reading frames, including the CAP1 gene, an intron-containing gene and a gene encoding a homolog to the mammalian UOG-1 gene. Yeast 9:279-87 (1993) PMID:8488728
